PPM1B (protein phosphatase, Mg2+/Mn2+ dependent, 1B)
Signalling relations curated in SPIKE. Organism: Homo sapiens.

Interacts with: S100A8 (IP) [PMID 17353931]; ANXA2 (Y2H) [PMID 17145710, 17353931]; PABPC4 (Y2H) [PMID 17145710, 17353931]; VIL1 (Y2H) [PMID 17145710, 17353931]; VCP (Y2H) [PMID 17145710, 17353931]; CDK6 (IP) [PMID 16713569]; KRT18 (Y2H) [PMID 17145710, 17353931]; MAGEA6 (Y2H) [PMID 17145710]; ANXA1 (Y2H) [PMID 17145710, 17353931]; GSN (Y2H) [PMID 17145710, 17353931]; ISG15 (IP) [PMID 16872604]; IKBKG (IP) [PMID 16189514]; RASGRP1 (Y2H) [PMID 17145710, 17353931]